# 3-oxochol-4-en-24-oyl-CoA:propanoyl-CoA C-acyltransferase
KEGG reaction R13467

Equation
3,24-Dioxocholest-4-en-26-oyl-CoA + CoA <=> 3-Oxochol-4-en-24-oyl-CoA + Propanoyl-CoA

Compounds
CoA (C00010, C21H36N7O16P3S)
Propanoyl-CoA (C00100, C24H40N7O17P3S)
3-Oxochol-4-en-24-oyl-CoA (C21906, C45H70N7O18P3S)
3,24-Dioxocholest-4-en-26-oyl-CoA (C23013, C48H74N7O19P3S)

Pathways
Steroid degradation (map00984)
Microbial metabolism in diverse environments (map01120)

Enzymes
acetyl-CoA C-acyltransferase (EC 2.3.1.16)

Orthologs
acetyl-CoA acyltransferase (fadA, fadI, K00632): E. coli fadI, fadA

References
Schaefer CM et al. FadA5 a thiolase from Mycobacterium tuberculosis: a steroid-binding pocket  reveals the potential for drug development against tuberculosis. Structure 23:21-33 (2015) PMID:25482540
Nesbitt NM et al. A thiolase of Mycobacterium tuberculosis is required for virulence and production of androstenedione and androstadienedione from cholesterol. Infect Immun 78:275-82 (2010) PMID:19822655
